Curated chemical-gene interactions, Comparative Toxicogenomics Database (part 3 of 8)
Organism: Homo sapiens

- Venlafaxine Hydrochloride inhibits the reaction [CYP17A1 protein results in increased hydroxylation of the compound] (PMID 29100959)
- Venlafaxine Hydrochloride inhibits the reaction [[CYP17A1 protein results in increased hydroxylation of the compound] which results in increased chemical synthesis of 17-alpha-Hydroxyprogesterone] (PMID 29100959)
- CYP1A1 protein results in increased hydroxylation of the compound (PMID 10975606)
- the compound inhibits the reaction [Tetrachlorodibenzodioxin results in increased activity of CYP1A1 protein] (PMID 11281733)
- [Estradiol co-treated with the compound] results in increased expression of CYP1B1 mRNA (PMID 20660070)
- the compound promotes the reaction [laquinimod metabolite results in increased expression of CYP1B1 mRNA] (PMID 32668270)
- CYP21A2 protein mutant form results in decreased metabolism of the compound (PMID 18445671)
- CYP21A2 protein results in increased hydroxylation of the compound (PMID 17194026)
- [CYP21A2 protein results in increased hydroxylation of the compound] which results in increased chemical synthesis of Desoxycorticosterone (PMID 17194026)
- CYP21A2 protein results in increased metabolism of the compound (PMID 18445671)
- [galaxolide results in decreased expression of [HSD3B2 co-treated with CYP21A2]] which results in decreased chemical synthesis of the compound (PMID 23084589)
- [Estradiol co-treated with the compound] results in decreased expression of CYP24A1 mRNA (PMID 20660070)
- [Estradiol co-treated with the compound] results in increased expression of CYP26A1 mRNA (PMID 20660070)
- [the compound co-treated with Estradiol] results in increased expression of CYP26A1 mRNA (PMID 17404688)
- CYP27A1 protein affects the metabolism of and affects the abundance of the compound (PMID 19671838)
- NR1I3 mutant form inhibits the reaction [the compound inhibits the reaction [6-(4-chlorophenyl)imidazo(2,1-b)(1,3)thiazole-5-carbaldehyde O-(3,4-dichlorobenzyl)oxime results in increased expression of CYP2B6 mRNA]] (PMID 21768169)
- NR1I3 mutant form inhibits the reaction [the compound inhibits the reaction [Phenobarbital results in increased expression of CYP2B6 mRNA]] (PMID 21768169)
- [the compound co-treated with Estradiol] inhibits the reaction [6-(4-chlorophenyl)imidazo(2,1-b)(1,3)thiazole-5-carbaldehyde O-(3,4-dichlorobenzyl)oxime results in increased expression of CYP2B6 mRNA] (PMID 21768169)
- [the compound co-treated with Estradiol] inhibits the reaction [Phenobarbital results in increased expression of CYP2B6 mRNA] (PMID 21768169)
- the compound inhibits the reaction [6-(4-chlorophenyl)imidazo(2,1-b)(1,3)thiazole-5-carbaldehyde O-(3,4-dichlorobenzyl)oxime results in increased expression of CYP2B6 mRNA] (PMID 21768169)
- the compound inhibits the reaction [Phenobarbital results in increased expression of CYP2B6 mRNA] (PMID 21768169)
- CYP2C19 protein results in increased hydroxylation of the compound (PMID 18957504)
- NR1I3 mutant form inhibits the reaction [the compound inhibits the reaction [6-(4-chlorophenyl)imidazo(2,1-b)(1,3)thiazole-5-carbaldehyde O-(3,4-dichlorobenzyl)oxime results in increased expression of CYP2C9 mRNA]] (PMID 21768169)
- NR1I3 mutant form inhibits the reaction [the compound inhibits the reaction [Phenobarbital results in increased expression of CYP2C9 mRNA]] (PMID 21768169)
- [the compound co-treated with Estradiol] inhibits the reaction [6-(4-chlorophenyl)imidazo(2,1-b)(1,3)thiazole-5-carbaldehyde O-(3,4-dichlorobenzyl)oxime promotes the reaction [[NR1I3 protein co-treated with FOXO1 protein co-treated with HNF4A protein co-treated with NCOA1 protein] binds to CYP2C9 promoter]] (PMID 21768169)
- [the compound co-treated with Estradiol] inhibits the reaction [6-(4-chlorophenyl)imidazo(2,1-b)(1,3)thiazole-5-carbaldehyde O-(3,4-dichlorobenzyl)oxime results in increased expression of CYP2C9 mRNA] (PMID 21768169)
- [the compound co-treated with Estradiol] inhibits the reaction [Phenobarbital results in increased expression of CYP2C9 mRNA] (PMID 21768169)
- the compound inhibits the reaction [6-(4-chlorophenyl)imidazo(2,1-b)(1,3)thiazole-5-carbaldehyde O-(3,4-dichlorobenzyl)oxime promotes the reaction [[NR1I3 protein co-treated with FOXO1 protein co-treated with HNF4A protein co-treated with NCOA1 protein] binds to CYP2C9 promoter]] (PMID 21768169)
- the compound inhibits the reaction [6-(4-chlorophenyl)imidazo(2,1-b)(1,3)thiazole-5-carbaldehyde O-(3,4-dichlorobenzyl)oxime results in increased expression of CYP2C9 mRNA] (PMID 21768169)
- the compound inhibits the reaction [Phenobarbital results in increased expression of CYP2C9 mRNA] (PMID 21768169)
- CYP3A4 protein results in increased hydroxylation of the compound (PMID 18957504)
- the compound promotes the reaction [CYP3A4 protein results in increased oxidation of 7-benzyloxy-4-trifluoromethylcoumarin] (PMID 19299527)
- CYP46A1 protein results in increased hydroxylation of the compound (PMID 14640697)
- [the compound co-treated with Estradiol] results in increased expression of CYP4B1 mRNA (PMID 17404688)
- Mifepristone inhibits the reaction [the compound results in increased expression of CYP4Z1 mRNA] (PMID 15797250)
- [Estradiol co-treated with the compound] results in decreased expression of DACH1 mRNA (PMID 20660070)
- [Estradiol co-treated with the compound] results in decreased expression of DACT1 mRNA (PMID 20660070)
- [the compound co-treated with Estradiol] results in decreased expression of DACT1 mRNA (PMID 17404688)
- [the compound co-treated with Estradiol] results in decreased expression of DBN1 mRNA (PMID 17404688)
- [Estradiol co-treated with the compound] results in decreased expression of DCHS1 mRNA (PMID 20660070)
- [the compound co-treated with Estradiol] results in decreased expression of DCHS1 mRNA (PMID 17404688)
- [Estradiol co-treated with the compound] results in increased expression of DDAH1 mRNA (PMID 20660070)
- [the compound co-treated with Estradiol] results in decreased expression of DDAH2 mRNA (PMID 17404688)
- [Estradiol co-treated with the compound] results in decreased expression of DEFB1 mRNA (PMID 20660070)
- Lipopolysaccharides inhibits the reaction [the compound results in increased expression of DEFB4A mRNA] (PMID 19819163)
- [the compound co-treated with Estradiol] results in decreased expression of DENND2A mRNA (PMID 17404688)
- Mifepristone inhibits the reaction [the compound results in increased expression of DEPP1 mRNA] (PMID 16123073)
- [the compound co-treated with Estradiol] results in decreased expression of DES mRNA (PMID 18692832)
- 7-propyl spirolactone inhibits the reaction [[the compound co-treated with 8-Bromo Cyclic Adenosine Monophosphate] results in increased expression of DHRS3 protein] (PMID 23275455)
- Aldosterone promotes the reaction [[the compound co-treated with 8-Bromo Cyclic Adenosine Monophosphate] results in increased expression of DHRS3 protein] (PMID 23275455)
- [Estradiol co-treated with the compound] results in decreased expression of DHRS3 mRNA (PMID 20660070)
- Mifepristone promotes the reaction [the compound affects the expression of DHRS3 mRNA] (PMID 22414680)
- NR3C2 protein promotes the reaction [[the compound co-treated with 8-Bromo Cyclic Adenosine Monophosphate co-treated with Estradiol] results in increased expression of DHRS3 mRNA] (PMID 23275455)
- [the compound co-treated with 8-Bromo Cyclic Adenosine Monophosphate co-treated with Estradiol] results in increased expression of DHRS3 mRNA (PMID 23275455)
- [the compound co-treated with 8-Bromo Cyclic Adenosine Monophosphate] results in increased expression of DHRS3 protein (PMID 23275455)
- [Estradiol co-treated with the compound] results in decreased expression of DIO2 mRNA (PMID 20660070)
- [the compound co-treated with Estradiol] results in decreased expression of DIO2 mRNA (PMID 17404688)
- DKK1 protein affects the susceptibility to the compound (PMID 21546446)
- [Estradiol co-treated with the compound] results in increased expression of DKK1 mRNA (PMID 20660070)
- Mifepristone inhibits the reaction [the compound results in increased expression of DKK1 mRNA] (PMID 16449346)
- Mifepristone inhibits the reaction [the compound results in increased expression of DKK1 protein] (PMID 16449346)
- [the compound co-treated with Estradiol] results in increased expression of DKK1 mRNA (PMID 17404688)
- Mifepristone inhibits the reaction [the compound results in increased expression of DLC1 mRNA] (PMID 15674352)
- [Estradiol co-treated with the compound] results in increased expression of DLG5 mRNA (PMID 20660070)
- [the compound co-treated with Estradiol] results in decreased expression of DMAC2L mRNA (PMID 17404688)
- [the compound co-treated with Estradiol] results in decreased expression of DMBT1 mRNA (PMID 17404688)
- [Estradiol co-treated with the compound] results in decreased expression of DMD mRNA (PMID 20660070)
- [Estradiol co-treated with the compound] results in increased expression of DNAJC15 mRNA (PMID 20660070)
- [Estradiol co-treated with the compound] results in increased expression of DNAJC9 mRNA (PMID 20660070)
- [Estradiol co-treated with the compound] results in increased expression of DNER mRNA (PMID 20660070)
- [the compound co-treated with Estradiol] results in increased expression of DPP4 mRNA (PMID 17404688)
- [the compound co-treated with Estradiol] results in increased expression of DUSP1 mRNA (PMID 17404688)
- [Estradiol co-treated with the compound] results in decreased expression of DUSP6 mRNA (PMID 20660070)
- [the compound co-treated with Estradiol] results in increased expression of DXO mRNA (PMID 18692832)
- [the compound co-treated with Estradiol] results in decreased expression of DYRK2 mRNA (PMID 17404688)
- [Estradiol co-treated with the compound] results in increased expression of EAF2 mRNA (PMID 20660070)
- TGFB1 protein promotes the reaction [the compound results in increased expression of EBI3 mRNA] (PMID 21768398)
- [Estradiol co-treated with the compound] results in decreased expression of ECE2 mRNA (PMID 21453500)
- [the compound co-treated with Estradiol] results in decreased expression of ECM1 mRNA (PMID 20226447)
- the compound inhibits the reaction [Estradiol results in increased expression of EDN1 mRNA] (PMID 21795739)
- the compound inhibits the reaction [Estradiol results in increased secretion of EDN1 protein] (PMID 21795739)
- [Estradiol co-treated with the compound] results in decreased expression of EDN3 mRNA (PMID 20660070)
- [Estradiol co-treated with the compound] results in decreased expression of EDNRB mRNA (PMID 20660070)
- [Estradiol co-treated with the compound] results in increased expression of EEF2K mRNA (PMID 20660070)
- [Estradiol co-treated with the compound] results in increased expression of EFEMP1 mRNA (PMID 20660070)
- [the compound co-treated with Estradiol] results in decreased expression of EFNB2 mRNA (PMID 17404688)
- [the compound co-treated with Estradiol] results in decreased expression of EFS mRNA (PMID 17404688)
- Mifepristone inhibits the reaction [the compound promotes the reaction [EGF protein results in increased phosphorylation of MAPK1 protein]] (PMID 16175315)
- Mifepristone inhibits the reaction [the compound promotes the reaction [EGF protein results in increased phosphorylation of MAPK3 protein]] (PMID 16175315)
- the compound promotes the reaction [EGF protein affects the localization of FOS protein] (PMID 16175315)
- the compound promotes the reaction [EGF protein results in increased expression of FOS mRNA] (PMID 16175315)
- the compound promotes the reaction [EGF protein results in increased expression of FOS protein] (PMID 16175315)
- the compound promotes the reaction [EGF protein results in increased phosphorylation of EGFR protein] (PMID 16175315)
- the compound promotes the reaction [EGF protein results in increased phosphorylation of MAPK1 protein] (PMID 16175315)
- the compound promotes the reaction [EGF protein results in increased phosphorylation of MAPK3 protein] (PMID 16175315)
- U 0126 inhibits the reaction [the compound promotes the reaction [EGF protein results in increased phosphorylation of MAPK1 protein]] (PMID 16175315)
- U 0126 inhibits the reaction [the compound promotes the reaction [EGF protein results in increased phosphorylation of MAPK3 protein]] (PMID 16175315)
- [the compound co-treated with Estradiol] results in increased expression of EGFR mRNA (PMID 18692832)
- [RTKI cpd results in decreased activity of EGFR protein] inhibits the reaction [FSHB protein results in increased chemical synthesis of the compound] (PMID 21520325)
- [the compound co-treated with Estradiol] results in decreased expression of EGR1 mRNA (PMID 17404688)
- [Estradiol co-treated with the compound] results in decreased expression of EGR2 mRNA (PMID 20660070)
- [Estradiol co-treated with the compound] results in decreased expression of EGR3 mRNA (PMID 20660070)
- [Estradiol co-treated with the compound] results in decreased expression of EHBP1 mRNA (PMID 20660070)
- [Estradiol co-treated with the compound] results in decreased expression of EHD2 mRNA (PMID 20660070)
- [Estradiol co-treated with the compound] results in decreased expression of EHF mRNA (PMID 20660070)
- [the compound co-treated with Estradiol] results in increased expression of EIF2S3 mRNA (PMID 17404688)
- [Estradiol co-treated with the compound] results in decreased expression of ENC1 mRNA (PMID 20660070)
- [the compound co-treated with Estradiol] results in decreased expression of ENC1 mRNA (PMID 17404688)
- [Estradiol co-treated with the compound] results in decreased expression of ENPP4 mRNA (PMID 20660070)
- [the compound co-treated with Estradiol] results in decreased expression of EPB41L4A mRNA (PMID 17404688)
- [Estradiol co-treated with the compound] results in increased expression of EPB41L4B mRNA (PMID 20660070)
- [Estradiol co-treated with the compound] results in decreased expression of EPHA7 mRNA (PMID 20660070)
- [Estradiol co-treated with the compound] results in increased expression of ERP27 mRNA (PMID 20660070)
- ESR1 protein affects the reaction [the compound results in increased expression of GREB1 mRNA] (PMID 33405908)
- ESR1 protein affects the reaction [the compound results in increased expression of SGK1 mRNA] (PMID 33405908)
- Fulvestrant inhibits the reaction [the compound results in increased activity of ESR1 protein] (PMID 22562034)
- [Estradiol co-treated with the compound] results in decreased expression of ETV1 mRNA (PMID 20660070)
- [Estradiol co-treated with the compound] results in decreased expression of EVI2A mRNA (PMID 20660070)
- [Estradiol co-treated with the compound] results in decreased expression of F13A1 mRNA (PMID 20660070)
- [the compound co-treated with Estradiol] results in decreased expression of F13A1 mRNA (PMID 17404688)
- [Estradiol co-treated with the compound] results in decreased expression of F2RL1 mRNA (PMID 20660070)
- [Estradiol co-treated with the compound] results in increased expression of F3 mRNA (PMID 20660070)
- Mifepristone inhibits the reaction [the compound results in increased expression of F3 protein] (PMID 15562024)
- [the compound co-treated with Estradiol] results in increased expression of FAIM mRNA (PMID 17404688)
- [Estradiol co-treated with the compound] results in increased expression of FAM171B mRNA (PMID 20660070)
- [Estradiol co-treated with the compound] results in decreased expression of FBXL7 mRNA (PMID 20660070)
- NR3C2 protein promotes the reaction [[the compound co-treated with 8-Bromo Cyclic Adenosine Monophosphate co-treated with Estradiol] results in increased expression of FBXO32 mRNA] (PMID 23275455)
- [the compound co-treated with 8-Bromo Cyclic Adenosine Monophosphate co-treated with Estradiol] results in increased expression of FBXO32 mRNA (PMID 23275455)
- FCSK gene SNP affects the susceptibility to the compound (PMID 25622337)
- [Estradiol co-treated with the compound] results in decreased expression of FERMT1 mRNA (PMID 20660070)
- [the compound co-treated with Estradiol] results in decreased expression of FERMT1 mRNA (PMID 17404688)
- [the compound co-treated with Estradiol] results in increased expression of FGA mRNA (PMID 17404688, 18692832)
- [the compound co-treated with Estradiol] results in increased expression of FGF13 mRNA (PMID 18692832)
- [the compound co-treated with Estradiol] results in decreased expression of FGF18 mRNA (PMID 17404688)
- [the compound co-treated with Estradiol] results in increased expression of FGF2 mRNA (PMID 18692832)
- [FGF9 protein co-treated with FSHB protein] affects the abundance of the compound (PMID 22798350)
- FGF9 protein inhibits the reaction [[IGF1 protein co-treated with FSHB protein] results in increased abundance of the compound] (PMID 22798350)
- FGF9 protein inhibits the reaction [IGF1 protein promotes the reaction [Bucladesine results in increased abundance of the compound]] (PMID 22798350)
- FGF9 protein inhibits the reaction [IGF1 protein promotes the reaction [Colforsin results in increased abundance of the compound]] (PMID 22798350)
- FGF9 protein inhibits the reaction [IGF1 protein results in increased abundance of the compound] (PMID 22798350)
- FGF9 protein promotes the reaction [Bucladesine results in increased abundance of the compound] (PMID 22798350)
- [the compound co-treated with Estradiol] results in decreased expression of FGF9 mRNA (PMID 17404688)
- [Estradiol co-treated with the compound] results in decreased expression of FGFR2 mRNA (PMID 20660070)
- [Estradiol co-treated with the compound] results in increased expression of FGL1 mRNA (PMID 20660070)
- [the compound co-treated with Estradiol] results in increased expression of FGL2 mRNA (PMID 17404688)
- [Estradiol co-treated with the compound] results in decreased expression of FHL2 mRNA (PMID 20660070)
- [Estradiol co-treated with the compound] results in decreased expression of FJX1 mRNA (PMID 20660070)
- [the compound co-treated with Estradiol] results in decreased expression of FJX1 mRNA (PMID 17404688)
- Arsenic inhibits the reaction [the compound results in increased expression of FKBP5 mRNA] (PMID 33047385)
- [Estradiol co-treated with the compound] results in increased expression of FKBP5 mRNA (PMID 20660070)
- [the compound co-treated with Estradiol] results in increased expression of FKBP5 mRNA (PMID 17404688)
- [the compound co-treated with Estradiol] results in decreased expression of FLRT2 mRNA (PMID 17404688)
- [the compound co-treated with Estradiol] results in decreased expression of FN1 mRNA (PMID 20226447)
- [Estradiol co-treated with the compound] results in decreased expression of FNDC1 mRNA (PMID 20660070)
- [Estradiol co-treated with the compound] results in increased expression of FOLR1 mRNA (PMID 20660070)
- [the compound co-treated with Estradiol] results in decreased expression of FOLR1 mRNA (PMID 18692832)
- [Estradiol co-treated with the compound] results in increased expression of FOS mRNA (PMID 20660070)
- [the compound co-treated with Estradiol] results in decreased expression of FOS mRNA (PMID 18692832)
- [Estradiol co-treated with the compound] results in decreased expression of FOSB mRNA (PMID 20660070)
- the compound inhibits the reaction [6-(4-chlorophenyl)imidazo(2,1-b)(1,3)thiazole-5-carbaldehyde O-(3,4-dichlorobenzyl)oxime inhibits the reaction [FOXO1 protein binds to G6PC1 promoter]] (PMID 21768169)
- the compound promotes the reaction [Estradiol inhibits the reaction [6-(4-chlorophenyl)imidazo(2,1-b)(1,3)thiazole-5-carbaldehyde O-(3,4-dichlorobenzyl)oxime inhibits the reaction [FOXO1 protein binds to G6PC1 promoter]]] (PMID 21768169)
- [the compound co-treated with Estradiol] inhibits the reaction [Vaccines, Virus-Like Particle results in decreased expression of FOXP3 protein] (PMID 20130130)
- the compound inhibits the reaction [Vaccines, Virus-Like Particle results in decreased expression of FOXP3 protein] (PMID 20130130)
- [Estradiol co-treated with the compound] results in decreased expression of FRMD3 mRNA (PMID 20660070)
- [Estradiol co-treated with the compound] results in decreased expression of FRMD6 mRNA (PMID 20660070)
- [the compound co-treated with Estradiol] results in decreased expression of FSCN1 mRNA (PMID 17404688)
- 1,3-bis(4-hydroxyphenyl)-4-methyl-5-(4-(2-piperidinylethoxy)phenol)-1H-pyrazole inhibits the reaction [TGFB1 protein promotes the reaction [FSHB protein results in increased abundance of the compound]] (PMID 18511507)
- [4-(5-benzo(1,3)dioxol-5-yl-4-pyridin-2-yl-1H-imidazol-2-yl)benzamide results in decreased activity of [SMAD2 protein co-treated with SMAD3 protein]] promotes the reaction [FSHB protein results in increased chemical synthesis of the compound] (PMID 21520325)
- [6,7-dimethyl-2-(2E)-3-(1-methyl-2-phenyl-1H-pyrrolo(2,3-b)pyridin-3-yl-prop-2-enoyl)-1,2,3,4-tetrahydroisoquinoline hydrochloride results in decreased activity of SMAD3 protein] inhibits the reaction [FSHB protein results in increased chemical synthesis of the compound] (PMID 21520325)
- Carbaryl inhibits the reaction [FSHB protein results in increased secretion of the compound] (PMID 16413094)
- finrozole inhibits the reaction [FSHB protein results in increased secretion of the compound] (PMID 15781295)
- [FSHB protein co-treated with Testosterone] results in increased chemical synthesis of the compound (PMID 18535249)
- FSHB protein results in increased abundance of the compound (PMID 17099214, 18325989, 19081562)
- FSHB protein results in increased chemical synthesis of the compound (PMID 21520325)
- FSHB protein results in increased secretion of the compound (PMID 15967414, 20660033, 23254195)
- Fulvestrant inhibits the reaction [TGFB1 protein promotes the reaction [FSHB protein results in increased abundance of the compound]] (PMID 18511507)
- GDF9 protein inhibits the reaction [INHBA protein inhibits the reaction [FSHB protein results in increased secretion of the compound]] (PMID 20660033)
- [IGF1 protein co-treated with FSHB protein] results in increased abundance of the compound (PMID 22798350)
- INHA mutant form inhibits the reaction [FSHB protein results in increased secretion of the compound] (PMID 20660033)
- INHA mutant form inhibits the reaction [GDF9 protein inhibits the reaction [INHBA protein inhibits the reaction [FSHB protein results in increased secretion of the compound]]] (PMID 20660033)
- INHBA protein inhibits the reaction [FSHB protein results in increased secretion of the compound] (PMID 20660033)
- Lipopolysaccharides inhibits the reaction [FSHB protein results in increased abundance of the compound] (PMID 19336472)
- N-(2-(4-bromocinnamylamino)ethyl)-5-isoquinolinesulfonamide inhibits the reaction [[FSHB protein co-treated with Testosterone] results in increased chemical synthesis of the compound] (PMID 18535249)
- N-(2-(4-bromocinnamylamino)ethyl)-5-isoquinolinesulfonamide inhibits the reaction [FSHB protein results in increased secretion of the compound] (PMID 15967414)
- PHB1 protein inhibits the reaction [FSHB protein results in increased secretion of the compound] (PMID 23254195)
- T-2 Toxin inhibits the reaction [FSHB protein results in increased secretion of the compound] (PMID 30951242)
- TGFB1 protein promotes the reaction [FSHB protein results in increased abundance of the compound] (PMID 18511507)
- Trichlorfon inhibits the reaction [FSHB protein results in increased abundance of the compound] (PMID 17329077)
- U 0126 inhibits the reaction [Lipopolysaccharides inhibits the reaction [FSHB protein results in increased abundance of the compound]] (PMID 19336472)
- FST protein inhibits the reaction [INHBA protein inhibits the reaction [Colforsin results in increased secretion of the compound]] (PMID 18936084)
- [Estradiol co-treated with the compound] results in decreased expression of FZD10 mRNA (PMID 20660070)
- [Estradiol co-treated with the compound] results in increased expression of FZD5 mRNA (PMID 20660070)
- [Estradiol co-treated with the compound] results in decreased expression of FZD7 mRNA (PMID 20660070)
- [Estradiol co-treated with the compound] results in increased expression of FZR1 protein (PMID 23029392)
- [Estradiol co-treated with the compound] results in decreased expression of G0S2 mRNA (PMID 20660070)
- perfluorooctanoic acid inhibits the reaction [the compound affects the expression of G0S2 mRNA] (PMID 31896193)
- the compound inhibits the reaction [perfluorooctanoic acid inhibits the reaction [the compound affects the expression of G0S2 mRNA]] (PMID 31896193)
- NR1I3 mutant form inhibits the reaction [the compound inhibits the reaction [6-(4-chlorophenyl)imidazo(2,1-b)(1,3)thiazole-5-carbaldehyde O-(3,4-dichlorobenzyl)oxime results in decreased expression of G6PC1 mRNA]] (PMID 21768169)
- NR1I3 mutant form inhibits the reaction [the compound inhibits the reaction [Phenobarbital results in decreased expression of G6PC1 mRNA]] (PMID 21768169)
- [the compound co-treated with Estradiol] inhibits the reaction [6-(4-chlorophenyl)imidazo(2,1-b)(1,3)thiazole-5-carbaldehyde O-(3,4-dichlorobenzyl)oxime results in decreased expression of G6PC1 mRNA] (PMID 21768169)
- [the compound co-treated with Estradiol] inhibits the reaction [Phenobarbital results in decreased expression of G6PC1 mRNA] (PMID 21768169)
- the compound inhibits the reaction [6-(4-chlorophenyl)imidazo(2,1-b)(1,3)thiazole-5-carbaldehyde O-(3,4-dichlorobenzyl)oxime results in decreased expression of G6PC1 mRNA] (PMID 21768169)
- the compound inhibits the reaction [Phenobarbital results in decreased expression of G6PC1 mRNA] (PMID 21768169)
- [Estradiol co-treated with the compound] results in decreased expression of GABBR1 mRNA (PMID 20660070)
- [Estradiol co-treated with the compound] results in decreased expression of GABRE mRNA (PMID 20660070)
- [Estradiol co-treated with the compound] results in decreased expression of GABRP mRNA (PMID 20660070)
- HOXA10 protein affects the reaction [the compound affects the localization of GABRP protein] (PMID 20103740)
- HOXA10 protein affects the reaction [the compound results in increased expression of GABRP mRNA] (PMID 20103740)
- [Estradiol co-treated with the compound] results in decreased expression of GADD45A mRNA (PMID 20660070)
- GALNT10 gene SNP affects the susceptibility to the compound (PMID 25622337)
- [the compound co-treated with Estradiol] results in decreased expression of GAP43 mRNA (PMID 17404688)
- [Estradiol co-treated with the compound] results in increased expression of GAS6 mRNA (PMID 20660070)
- [the compound co-treated with Estradiol] results in increased expression of GAST mRNA (PMID 17404688)
- [Estradiol co-treated with the compound] results in decreased expression of GBP2 mRNA (PMID 20660070)
- [Estradiol co-treated with the compound] results in decreased expression of GCNT1 mRNA (PMID 20660070)
- [Estradiol co-treated with the compound] results in decreased expression of GDF15 mRNA (PMID 20660070)
- GDF9 protein inhibits the reaction [INHBA protein results in decreased secretion of the compound] (PMID 20660033)
- [Estradiol co-treated with the compound] results in decreased expression of GEM mRNA (PMID 20660070)
- TGFB1 protein promotes the reaction [the compound results in increased expression of GFI1 mRNA] (PMID 21768398)

Compound: Progesterone (MeSH D011374)
